Caption: Tripartite synapse consisting of glutamatergic neurons and astrocytic endfoot. Glutamate (Glu) is a ubiquitous excitatory neurotransmitter that causes cell death through the N-methyl-D-aspartate (NMDA) receptor-mediated intracellular Ca2+ concentration ([Ca2+]i). The elevation of [Ca2+]i activates neuronal nitric oxide synthase (nNOS) leading to the production of nitric oxide (NO), which is a major cell death mediator of neurons. Released glutamate, therefore, must be taken up by astrocytic Na+-dependent glutamate transporters. Glutamate uptake stimulates astrocytic Na+, K+-ATPase, thereby enhancing glycolytic metabolism (aerobic glycolysis) in astrocytes. The increased lactate/pyruvate, end-products of glycolysis, then fuel the neuronal tricarboxylic acid (TCA) cycle as energy substrates (astrocyte–neuron lactate shuttle model). Mitochondria are a major source of reactive oxygen species (ROS), which injure neurons both acutely and chronically, in the central nervous system. Glutamate in astrocytes is converted into glutamine (Gln) and then recycled back to glutamatergic neurons (glutamate–glutamine cycle). Glu can also serve as an energy substrate, α-ketoglutarate (αKG). The activation of glycolysis in astrocytes increases flux into the pentose-phosphate pathway (PPP), a shunt pathway of glycolysis, at glucose 6-phosphate (G6P). In addition to allosteric regulation, the transcriptional regulation of the rate-limiting enzyme of PPP, G6P dehydrogenase, is under the Kelch-like enoyl-CoA hydratase-associated protein 1 (Keap1)/nuclear factor erythroid 2 p45 subunit-related factor 2 (Nrf2) system. Increased flux to the PPP increases the ratio of the reduced form and the oxidized form of nicotinamide adenine dinucleotide phosphate (NADPH/NADP+), which is used to convert the oxidized form of glutathione (GSSG) to the reduced form of glutathione (GSH). Glutathione can be transferred to neurons via Gln, cysteine (Cys), and glycine (Gly).
Paper: Neuroprotective Function of High Glycolytic Activity in Astrocytes: Common Roles in Stroke and Neurodegenerative Diseases. Shinichi Takahashi. Int J Mol Sci. 2021 Jun;22(12):6568. PMC8234992, F2
Pathway figure: Neuroprotective Function of High Glycolytic Activity in Astrocytes: Common Roles in Stroke and Neurodegenerative Diseases
